Formation of the posterior neural plate

Organism: Homo sapiens
Source: Reactome R-HSA-9832991; GO: posterior neural plate formation (GO:0090018)

Part of: Gastrulation

The neural plate is a thickened layer of cells on the dorsal surface of the gastrula rostral to the node and primitive streak. As development proceeds, the neural plate folds to form a tube that will generate the brain and spinal cord (reviewed in Massarwa et al. 2013). Failure to completely form a neural tube causes neural tube defects, such as spina bifida, which are the most common birth anomaly of the central nervous system (reviewed in Lee and Gleeson 2020). Though a single structure, the neural plate actually contains two regions formed from different progenitors and regulated by distinct gene expression programs: the anterior neural plate (ANP) gives rise to the forebrain and midbrain (reviewed in Wilson and Houart 2004, Kondoh et al. 2016) and the posterior neural plate (PNP) gives rise to the hindbrain and anterior part of the spinal cord (reviewed in Kondoh et al. 2016).
The ANP arises directly from the epiblast, requires inhibition of BMP signaling by secreted inhibitors from the anterior visceral endoderm (reviwed in Andoniadou and Martinez-Barbera 2013), and expresses SOX2 driven by OTX2, ZIC2, and POU5F1/POU3F1 bound to the N2 enhancer upstream of the SOX2 gene (inferred from mouse homologs in Iwafuchi-Doi et al. 2012). The posterior part of the PNP arises from neuromesodermal cells that express SOX2 driven by WNT and FGF acting through the N1 enhancer downstream of the SOX2 gene (inferred from mouse homologs in Takemoto et al. 2006).
Both the ANP and PNP express ZEB2 and SOX1, however the ANP is characterized by high OTX2 expression (Simeone et al. 1992), while the anterior PNP expresses higher levels of GBX2 (inferred from mouse homologs in Simeone et al. 1992). The boundary between the ANP and the PNP is partly determined by a mutual antagonism between OTX2 and GBX2. OTX2 from the ANP represses expression of GBX2 and GBX2 from the PNP represses expression of OTX2 (inferred from mouse homologs in Wassarman et al. 1997, Martinez‑Barbera et al. 2001, Li et al. 2001).
References, PMID: 27279156, 14960272, 9247335, 21185279, 22992956, 32423763, 11731459, 24902834

Steps, following the curated links (steps without a link are placed after those that make their inputs):

Reaction 1: Expression of SOX2 in posterior neural plate
Prior to gastrulation, SOX2 is expressed throughout the epiblast (inferred from mouse embryos). During gastrulation, SOX2 becomes restricted to the anterior epiblast that develop into the anterior neural plate and the anterior part of posterior neural plate and persists in the neural tube (inferred from mouse embryos). SOX2 is activated by the N1 enhancer in the posterior part of the posterior neural plate and by the N2 enhancer in the anterior neural plate. WNT3A signaling and FGF8 signaling originating from the hordoneural hinge activate the N1 enhancer, a conserved 420 bp sequence located downstream of the SOX2 coding region (inferred from mouse homologs). As the node migrates posteriorly, other uncharacterized factors are believed to maintain SOX2 expression in the posterior neural plate.
SOX2 gene → SOX2
Compartment: nucleoplasm
Positive regulators: N4GlycoAsn-PalmS WNT3A [extracellular region] | FGF8
Inhibited by: TBX6
Where:
  N4GlycoAsn-PalmS WNT3A: with N4-glycosyl-L-asparagine, O-palmitoleyl-L-serine at 209

Reaction 2: SOX2 binds the ZEB2 gene
SOX2, POU5F1, NANOG, and SMAD2,3 bind the promoter of the ZEB2 (SIP1) gene about 6 kb upstream of the initiation codon of the ZEB2 coding region (Chng et al. 2010). Whereas POU5F1 and NANOG repress expression of ZEB2, SOX2 enhances expression (Chng et al. 2010). SMAD2,3 are activated by NODAL and repress expression of ZEB2 (Chng et al. 2010). ZEB2 directly activates several genes expressed in neuroectoderm (Chng et al. 2010).
SOX2 + ZEB2 gene → SOX2:ZEB2 gene
Compartment: nucleoplasm
Where:
  SOX2:ZEB2 gene = complex of SOX2, ZEB2 gene
References, PMID: 20074535
Leads to: step 3

Reaction 3: Expression of ZEB2 in neural plate
During gastrulation, ZEB2 (SIP1) is broadly expressed in the three germ layers, with the highest expression in the anterior neural fold, neural plate, then neural tube (inferred from mouse embryos). In human embryonic stem cells differentiated to neural cells, SOX2 binds about 6 kb upstream of the initiation codon of the ZEB2 gene (also called the SIP1 gene) and activates expression of ZEB2 (Chng et al. 2010). OCT4, NANOG, and SMAD2 also bind this region in ESCs and repress expression. However, OCT4, NANOG, and SMAD2 do not bind the ZEB2 gene during differentiation to neural tissue (Chng et al. 2010).
ZEB2 gene → ZEB2
Compartment: nucleoplasm
Positive regulators: SOX2:ZEB2 gene (active unit: SOX2) | POU3F1
References, PMID: 20074535
Leads to: step 4

Reaction 4: Expression of GBX2 in posterior neural plate
Expression of GBX2 in the posterior neural plate is strongly enhanced by SOX2, though it is unclear if SOX2 directly binds the GBX2 gene (inferred from mouse homologs). ZEB2 (SIP1) increases expression of GBX2 in human embryonic stem cells overexpressing ZEB2 and this effect is inferred to also occur in the neural plate (Chng et al. 2010). OTX2 produced in the anterior neural plate is able to repress expression of GBX2 even in the presence of SOX2 (inferred from mouse homologs). The mutual antagonism of GBX2 and OTX2 appears to regulate midbrain and hindbrain patterning (inferred from mouse embryos).
GBX2 gene → GBX2
Compartment: nucleoplasm
Positive regulators: SOX2 | ZEB2
Inhibited by: OTX2
References, PMID: 20074535

Reaction 5: ZNF521 binds the SOX1 gene
ZNF521 (ZFP521) binds the SOX1 gene and activates expression of SOX1 (inferred from mouse embryonic stem cells in Kamiya et al. 2011).
ZNF521 + SOX1 gene → ZNF521:SOX1 gene
Compartment: nucleoplasm
Where:
  ZNF521:SOX1 gene = complex of ZNF521, SOX1 gene
Follows, from another pathway: Expression of ZNF521 in anterior neural plate (in Formation of the anterior neural plate)
Leads to: step 6

Reaction 6: Expression of SOX1 in neural plate
SOX1 is expressed at a low level in anterior and posterior neural plate, with expression in posterior neural plate slightly higher (inferred from mouse embryos). Expression then greatly increases in the posterior neural tube and anterior neural plate (inferred from mouse embryos). In embryonic stem cells, ZNF521 binds the SOX1 gene (inferred from mouse homologs) and enhances its expression (Shahbazi et al. 2016, and inferred from mouse homologs). In human embryonic stem cells, ZEB2 (SIP1) enhances expression of SOX1 and neural differentiation (Chng et al. 2010). POU3F1 also enhances expression of SOX1, though binding of POU3F1 to the SOX1 gene has not been demonstrated (inferred from mouse embryonic stem cells in Zhu et al. 2014).
SOX1 gene → SOX1
Compartment: nucleoplasm
Positive regulators: ZEB2 | ZNF521:SOX1 gene (active unit: ZNF521) | POU3F1
References, PMID: 24929964, 27052315, 20074535

Participating genes (10): FGF8, GBX2, OTX2, POU3F1, SOX1, SOX2, TBX6, WNT3A, ZEB2, ZNF521